Organism: Homo sapiens
Category: Drug Action

Summary
Daunorubicin is an aminoglycoside used to induce remission of nonlymphocytic leukemia and acute lymphocytic leukemia (ALL). This drug is a very toxic anthracycline antineoplastic isolated from Streptomyces peucetius and is administered by injection into a vein. It inhibits cellular reproduction by interfering with DNA replication. Also, it may contribute to the induction of apoptosis by increasing the oxidative stress of the cell through the generation of reactive oxygen species and free radicals. Daunorubicin carries significant toxicities including cytopenias, hepatotoxicity, and extravasation reactions. Like other anthracyclines, daunorubicin exhibits cardiotoxicity that is in proportion to the cumulative dose of the drug. Daunorubicin acts by forming many complexes with DNA, by intercalation between base pairs, and it inhibits topoisomerase II (2-alpha and 2-beta) activity by stabilizing the DNA-topoisomerase II complex, preventing the religation portion of the ligation-religation reaction that topoisomerase II normally catalyzes. By doing this, the cell will not be able to continue its replication and will die through apoptosis.

Proteins
DNA topoisomerase 2-alpha (TOP2A, P11388); Solute carrier family 22 member 1 (SLC22A1, O15245); Solute carrier family 22 member 16 (SLC22A16, Q86VW1)

Compounds and other labels in the diagram
Apoptosis; Daunorubicin; Inhibition; Magnesium

References
PMID 29126136, PMID 6189661, PMID 32955826, PMID 31213803, PMID 32644499, PMID 6380596, PMID 1963303

Pathway: Daunorubicin Action Pathway (PW127708)